7-hydroxy-2-N,N-dipropylaminotetralin
Homo sapiens, Comparative Toxicogenomics Database, MeSH C031349

Interactions in context:
- 7-hydroxy-2-N,N-dipropylaminotetralin binds to and results in increased activity of DRD2 protein (PMID 10728880)
- 7-hydroxy-2-N,N-dipropylaminotetralin binds to and results in increased activity of DRD3 protein (PMID 10728880)
